Targeting ferroptosis for cancer therapy: iron metabolism and anticancer immunity
Targeting ferroptosis for cancer therapy: iron metabolism and anticancer immunity. Lianxiang Luo, et al. Am J Cancer Res. 2021;11(11):5508-5525. PMC8640817, F1

Schematic description of the signaling pathway of ferroptosis. polyunsaturated fatty acids (PUFA); Acyl-CoA synthetase long-chain family member 4 (ACSL4); lysophosphatidylcholine acyltransferase 3 (LPCAT3); phosphatidylethano- lamines (PEs); ferroptosis suppressor protein 1 (FSP1); lipoxygenases (LOXs); glutathione peroxidase 4 (GPX4); Glutathione (GSH).

Text mining of the figure suggests these Homo sapiens genes: ACSL4, LPCAT3, GPX4
